Therapies targeting RASGAPs in urological cancers
A Systematic Analysis of Expression and Function of RAS GTPase-Activating Proteins (RASGAPs) in Urological Cancers: A Mini-Review. Hao Song, et al. Cancers (Basel). 2025 May;17(9). PMC12071082, F3

Potential therapies targeting RASGAPs in urological cancers. Therapies aimed at increasing RASGAP levels result in increased RASGAP gene expression by contributing to the demethylation of RASGAPs. Therapies targeting pathways activated by RASGAPs are shown. By targeting these pathways, the aim is to sensitize cancer cells to inhibitors, therapy, or ionizing radiation, thereby reducing cell proliferation and invasion. Consequently, these strategies seek to mitigate the effects of RAS signaling in urological cancer cells, either by enhancing the expression of RASGAPs or by directly interfering with downstream signaling pathways

Candidate Homo sapiens genes, from OCR of the figure and alias matching: EZH2, AR, ATM, DAB2IP
